DNA-binding protein inhibitor ID, other
KEGG ortholog K17696
Symbol: EMC

Pathways:
* TGF-beta signaling pathway (map04350)

Functional classification:
* KEGG Orthology (KO) > Brite Hierarchies > Protein families: genetic information processing > Transcription factors
* Transcription factors > Eukaryotic type > Basic helix-loop-helix (bHLH) > HLH domain only

Genes in model organisms:
* Drosophila melanogaster (fruit fly): emc

References:
* Adam JC and Montell DJ. A role for extra macrochaetae downstream of Notch in follicle cell differentiation. Development 131:5971-80 (2004) doi:10.1242/dev.01442
* Garrell J and Modolell J. The Drosophila extramacrochaetae locus, an antagonist of proneural genes that, like these genes, encodes a helix-loop-helix protein. Cell 61:39-48 (1990) PMID:1690605
